MIBiG BGC0002290: biscognienyne B, eutypinic acid, compound 3, 4-hydroxy-3-prenylbenzoic acid and 8 more

Organism: Biscogniauxia sp. (NCBI taxon 1896107)
Biosynthetic class: other
Locus: MT109335.1, positions 1-37984. Evidence linking the locus to the compound: Heterologous expression
Annotation: completeness unknown, quality questionable.

Compounds
biscognienyne B: SMILES CC(=CC[C@@]12[C@@H](O1)[C@@H](C=C([C@H]2O)C#CC(=C)C)O)C; database ids npatlas:NPA023808
eutypinic acid: SMILES CC(=C)C#CC1=C(C=CC(=C1)C(=O)O)O; database ids pubchem:14394291
compound 3: SMILES C/C(C)=C/CC1=C(O)C(O)=CC(C(O)=O)=C1
4-hydroxy-3-prenylbenzoic acid: SMILES C/C(C)=C/CC1=C(O)C=CC(C(O)=O)=C1
prenylhydroquinone: SMILES C/C(C)=C/CC1=C(O)C=CC(O)=C1
compound 15: SMILES C/C(C)=C\C[C@]1(O)CC(C=C(C#CC(C)=C)[C@@H]1O)=O; bioactivity: antifungal
compound 8: SMILES CC(C(C(O)C1=C(O)C=CC(C(O)=O)=C1)=O)C
compound 7: SMILES CC(C(CC1=C(O)C=CC(C(O)=O)=C1)=O)C
compound 6: SMILES CC(C#CC1=C(C(O)=CC(C(O)=O)=C1)O)=C
compound 11: SMILES CC(C#CC1=C(C(O)=CC(C(O)=O)=C1)OC)=C
compound 12: SMILES CC(C#CC1=C(C(OC)=CC(C(O)=O)=C1)O)=C
pestalodiol E: SMILES CC(C#CC1=C(O)C(C/C=C(C)/C)=CC(O)=C1)=C

Genes, in cluster order
bisA (QJQ82455.1; 434 aa, + strand): BisA. predicted role: other
bisB (QJQ82456.1; 440 aa, + strand): BisB. predicted role: biosynthetic; domains dmat
bisC (QJQ82457.1; 216 aa, + strand): BisC
bisD (QJQ82458.1; 419 aa, - strand): BisD. predicted role: biosynthetic, additional; domains DAO
bisE (QJQ82459.1; 301 aa, - strand): BisE. predicted role: biosynthetic, additional
bisF (QJQ82460.1; 272 aa, + strand): BisF. predicted role: biosynthetic, additional
bisG (QJQ82461.1; 514 aa, - strand): BisG. predicted role: biosynthetic, additional
bisH (QJQ82462.1; 493 aa, + strand): BisH
bisI (QJQ82463.1; 519 aa, - strand): BisI. predicted role: biosynthetic, additional; domains p450
bisJ (QJQ82464.1; 345 aa, + strand): BisJ. predicted role: biosynthetic, additional; domains ubiA
bisK (QJQ82465.1; 706 aa, + strand): BisK

References: PMID 32364293, doi:10.1002/anie.202004364, doi:10.1016/j.phytol.2020.07.016